L-aspartate(in) + L-glutamate(out) + H(+)(out) = L-aspartate(out) + L-glutamate(in) + H(+)(in)
Rhea reaction RHEA:70783

Left side:
- L-aspartate [L-aspartate(1−)] (inside): CHEBI:29991; formula C4H6NO4, charge -1; SMILES [NH3+][C@@H](CC(=O)[O-])C(=O)[O-]
- L-glutamate [L-glutamate(1−)] (outside): CHEBI:29985; formula C5H8NO4, charge -1; SMILES [NH3+][C@@H](CCC(=O)[O-])C(=O)[O-]
- H(+) [hydron] (outside): CHEBI:15378; formula H, charge 1; SMILES [H+]
Right side:
- L-aspartate [L-aspartate(1−)] (outside): CHEBI:29991; formula C4H6NO4, charge -1; SMILES [NH3+][C@@H](CC(=O)[O-])C(=O)[O-]
- L-glutamate [L-glutamate(1−)] (inside): CHEBI:29985; formula C5H8NO4, charge -1; SMILES [NH3+][C@@H](CCC(=O)[O-])C(=O)[O-]
- H(+) [hydron] (inside): CHEBI:15378; formula H, charge 1; SMILES [H+]
Reaction SMILES (left to right): [NH3+][C@@H](CC(=O)[O-])C(=O)[O-].[NH3+][C@@H](CCC(=O)[O-])C(=O)[O-].[H+]>>[NH3+][C@@H](CC(=O)[O-])C(=O)[O-].[NH3+][C@@H](CCC(=O)[O-])C(=O)[O-].[H+]
Status: approved, transport across a membrane, chemically balanced.
Gene Ontology function: GO:0000515 aspartate:glutamate, proton antiporter activity
Cross-references: Reactome R-HSA-372448.8

Enzymes curated in Swiss-Prot (9 proteins, 6 organisms):
- Drosophila melanogaster (Fruit fly): Aralar, Electrogenic aspartate/glutamate antiporter Aralar, mitochondrial (Q9VA73; experimental; PMID:33497735)
- Homo sapiens (Human): SLC25A12, Electrogenic aspartate/glutamate antiporter SLC25A12, mitochondrial (O75746; experimental; PMID:11566871, PMID:19641205, PMID:24515575, PMID:38945283); SLC25A13, Electrogenic aspartate/glutamate antiporter SLC25A13, mitochondrial (Q9UJS0; experimental; PMID:11566871, PMID:38945283)
- Rattus norvegicus (Rat): Slc25a12, Electrogenic aspartate/glutamate antiporter SLC25A12, mitochondrial (F1LX07; experimental; PMID:4436323); Slc25a13, Electrogenic aspartate/glutamate antiporter SLC25A13, mitochondrial (F1LZW6; experimental; PMID:4436323)
- Macaca fascicularis (Crab-eating macaque) (Cynomolgus monkey): SLC25A13, Electrogenic aspartate/glutamate antiporter SLC25A13, mitochondrial (Q8HXW2; by similarity)
- Mus musculus (Mouse): Slc25a12, Electrogenic aspartate/glutamate antiporter SLC25A12, mitochondrial (Q8BH59; by similarity); Slc25a13, Electrogenic aspartate/glutamate antiporter SLC25A13, mitochondrial (Q9QXX4; by similarity)
- Pongo abelii (Sumatran orangutan) (Pongo pygmaeus abelii): SLC25A12, Electrogenic aspartate/glutamate antiporter SLC25A12, mitochondrial (Q5RBC8; by similarity)

Literature: PMID:11566871, PMID:33497735, PMID:4436323
